MNXR168222: 16S rRNA (adenine(1408)-N(1))-methyltransferase

Reaction: N(1)-methyladenosine(1408) in 16S rRNA (MNXM1089988) + S-adenosyl-L-homocysteine (MNXM1102167) = adenosine(1408) in 16S rRNA (MNXM1089989) + S-adenosyl-L-methionine (MNXM1363767)
Not balanced or not checked.
Compounds:
- N(1)-methyladenosine(1408) in 16S rRNA (MNXM1089988; rheaG:10227)
- S-adenosyl-L-homocysteine (MNXM1102167; chebi:57856), C14H20N6O5S, charge 0, SMILES NC1=NC=NC2=C1N=CN2[C@@H]1O[C@H](CSCC[C@H]([NH3+])C(=O)[O-])[C@@H](O)[C@H]1O
- adenosine(1408) in 16S rRNA (MNXM1089989; rheaG:10228)
- S-adenosyl-L-methionine (MNXM1363767; chebi:59789), C15H23N6O5S, charge 1, SMILES C[S+](CC[C@H]([NH3+])C(=O)[O-])C[C@H]1O[C@@H](N2C=NC3=C2N=CN=C3N)[C@H](O)[C@@H]1O
EC numbers: 2.1.1.180 (16S rRNA (adenine(1408)-N(1))-methyltransferase)

The same reaction in each source database:
- Rhea 42776: adenosine(1408) in 16S rRNA + S-adenosyl-L-methionine = N(1)-methyladenosine(1408) in 16S rRNA + S-adenosyl-L-homocysteine + H(+)
